CHKA (Homo sapiens): relations recorded in KEGG
Pathway Commons derived these pairs by rule from the database's reactions. Any PMIDs belong to those reactions, and may not test the pair.

CHKA catalyses a step that follows the step catalysed by ENPP2 [PMID 12176993, 17007874]; ENPP6.
CHKA catalyses a step that precedes the step catalysed by CHDH.